Kinetic measurements of one enzymatic reaction
Mus musculus: protein-S-isoprenylcysteine O-methyltransferase (EC 2.1.1.100), Icmt (Q9EQK7). Source: Effects of farnesylcysteine analogs on protein carboxyl methylation and signal transduction (PMID 1939182).
  forward direction; tissue brain; pH 7.9, 37 °C; Km(N-Acetyl-S-3,3-dimethylallyl-L-cysteine) 5e-06 M, concentration(S-Adenosyl-L-methionine) 1e-05 M, Vmax 1.667e-11 mol s^-1 g^-1

Reaction: S-Adenosyl-L-methionine + N-Acetyl-S-3,3-dimethylallyl-L-cysteine <-> S-Adenosyl-L-homocysteine + N-Acetyl-S-3,3-dimethylallyl-L-cysteine methyl ester (SABIO-RK)
MetaNetX Reaction: MNXR131241